Pathway figure: Classical and non-classical roles for pre-receptor control of DHT metabolism in prostate cancer progression
Paper: Classical and non-classical roles for pre-receptor control of DHT metabolism in prostate cancer progression. Ailin Zhang, et al. Horm Cancer. ;7(2):104-113. PMC4859429, F2
Candidate Homo sapiens genes, from OCR of the figure and alias matching: CYP17A1, STAR, HSD17B3, HSD17B2, AKR1C3, SRD5A1, SRD5A2, AKR1C1, HSD17B6, AKR1C2, HSD17B10, UGT2B15, UGT2B17
Candidate Mus musculus genes, from OCR of the figure and alias matching: Hsd3b, Hsd3b1, Cyp17a1, Star, Hsd17b3, Hsd17b2, Srd5a1, Srd5a2, Hsd17b6, Akr1c14, Hsd17b10, Akr1c21

Caption: (A) Schematic of androgen synthesis and pre-receptor control of DHT metabolism in normal prostate tissue. (B) Differential changes in steroidogenic enzymes in primary prostate cancer vs normal prostate tissue: increased tumor expression of reductive enzymes HSD17B3 and AKR1C3 and decreased expression of the oxidative enzyme HSD17B2, favoring production of active androgens from inactive diones; a decrease in tumoral SRD5A2 and increase in SRD5A1; decreased expression of both AKR1C2 and AKR1C1 with increased expression of HSD17B10, favoring production of DHT. Expression of HSD17B6 is low in untreated primary PCa, but increased in men treated with androgen deprivation (upward arrow with*). (C) Altered expression of genes mediating DHT production and catabolism in CRPC: variably increased expression of STAR, CYP17A and HSD3β2, involved in de novo steroid synthesis; consistently increased expression of AKR1C3 and SRD5A1, mediating conversion of adrenal androgens to downstream steroids; paradoxical increase in expression of genes involved in DHT catabolism including AKR1C1, AKR1C2, UGT2B15 and 17; increased expression of HSD17B10 in conjunction with increased AKR1C2, suggesting activity via a testosterone bypass pathway (thick arrows) with steroid flux directed to DHT via androstanedione, androsterone and 3α-diol. (↑ denote increased gene expression and ↓ denote decreased gene expression)
